Kinetic measurements of one enzymatic reaction
Homo sapiens: aryl sulfotransferase (EC 2.8.2.1), SULT1A1 (P50225). Source: Analysis of the substrate specificity of human Sulfotransferases SULT1A1 and SULT1A3: Site-directed mutagenesis and kinetic studies (PMID 10441143).
  forward direction; rate law Michaelis-Menten; recombinant; pH 7, 37 °C; concentration(p-Aminophenyl sulfate) 2.5e-06 to 0.0032 M, concentration(3'-Phosphoadenylyl sulfate) 5e-08 to 8e-06 M, Vmax/Km(p-Aminophenyl sulfate) 0.1167 l g^-1 s^-1, Vmax 1.417e-06 ± 1.333e-07 mol s^-1 g^-1, Km(p-Aminophenyl sulfate) 1.2e-05 ± 2.8e-06 M
  forward direction
Homo sapiens: amine sulfotransferase (EC 2.8.2.3), SULT1A3 (P0DMM9). Source: Analysis of the substrate specificity of human Sulfotransferases SULT1A1 and SULT1A3: Site-directed mutagenesis and kinetic studies (PMID 10441143).
  forward direction; rate law Michaelis-Menten; recombinant; pH 7, 37 °C; concentration(3'-Phosphoadenylyl sulfate) 5e-08 to 8e-06 M, Vmax/Km(4-Hydroxyaniline) 0.001667 l g^-1 s^-1, Km(4-Hydroxyaniline) 0.000107 ± 1.9e-05 M, Vmax 2.167e-07 ± 1.667e-08 mol s^-1 g^-1, concentration(4-Hydroxyaniline) 2.5e-06 to 0.0032 M
  forward direction

Reaction: 3'-Phosphoadenylyl sulfate + 4-Hydroxyaniline <-> Adenosine 3',5'-bisphosphate + p-Aminophenyl sulfate (SABIO-RK)